Pathway figure: Heme biosynthesis pathway showing porphyrin intermediates, enzymes, and disruptions by heavy metals and oxidative stress
Paper: Urinary Porphyrin Profiles and Trace Element Imbalances in Children with Autism Spectrum Disorders: Insights into Environmental and Metabolic Biomarkers. Joško Osredkar, et al. Int J Mol Sci. 2025 Nov;26(21). PMC12610856, F1

Caption: Heme biosynthesis pathway showing porphyrin intermediates, enzymes, and disruptions by heavy metals and oxidative stress. The sequential conversion from uroporphyrinogen III to coproporphyrinogen III, protoporphyrinogen IX, and heme is mediated by UROD, CPOX, PPOX, and FECH enzymes (solid arrows). Red “X” markers indicate inhibitory effects of lead (Pb) and mercury (Hg) on specific enzymatic steps. Lightning symbols denote oxidative stress (ROS)–induced oxidation of porphyrinogens to urinary porphyrins. Dashed arrows represent the oxidation and urinary excretion of porphyrin intermediates, which are measured as biomarkers in this study. Measured urinary porphyrins (uP, 7cxP, 6cxP, 5cxP, and cP) are color-coded, representing the stepwise decarboxylation of the heme synthesis pathway relevant to ASD biomarker analysis
